Reaction: Acetaldehyde + Thiamin diphosphate <=> 2-(alpha-Hydroxyethyl)thiamine diphosphate
KEGG reaction R00755

Equation:
Acetaldehyde + Thiamin diphosphate <=> 2-(alpha-Hydroxyethyl)thiamine diphosphate

Compounds:
  Thiamin diphosphate (C00068, C12H19N4O7P2S)
  Acetaldehyde (C00084, C2H4O)
  2-(alpha-Hydroxyethyl)thiamine diphosphate (C05125, C14H23N4O8P2S)

Substrate-product pairs:
  Thiamin diphosphate / 2-(alpha-Hydroxyethyl)thiamine diphosphate (RC00027)
  Acetaldehyde / 2-(alpha-Hydroxyethyl)thiamine diphosphate (RC00375)

Pathways:
  Glycolysis / Gluconeogenesis (map00010)
  Metabolic pathways (map01100)

Enzymes:
  pyruvate decarboxylase (EC 4.1.1.1)

Orthologs:
  pyruvate decarboxylase (PDC, pdc, K01568): budding yeast THI3, PDC6, PDC1, PDC5; Arabidopsis AT4G33070, AT5G01320, PDC3, PDC2

Comment:
  TPP-dependent enzymatic reaction (see R00224), following after R00014
